Reaction: GDP + amikacin 2''-phosphate + H(+) = GTP + amikacin
Mass and charge balanced.
Compounds:
- GDP (MNXM1103285; chebi:58189), C10H12N5O11P2, charge -3, SMILES NC1=NC2=C(N=CN2[C@@H]2O[C@H](COP(=O)([O-])OP(=O)([O-])[O-])[C@@H](O)[C@H]2O)C(=O)N1
- amikacin 2''-phosphate (MNXM148881; metacycM:CPD-18051), C22H46N5O16P, charge 2, SMILES [NH3+]CC[C@H](O)C(=O)N[C@@H]1C[C@H]([NH3+])[C@@H](O[C@H]2O[C@H](C[NH3+])[C@@H](O)[C@H](O)[C@H]2O)[C@H](O)[C@H]1O[C@H]1O[C@H](CO)[C@@H](O)[C@H]([NH3+])[C@H]1OP(=O)([O-])[O-]
- H(+) (MNXM1; mnx:PROTON), H, charge 1, SMILES [H+]
- GTP (MNXM1103553; chebi:37565), C10H12N5O14P3, charge -4, SMILES NC1=NC2=C(N=CN2[C@@H]2O[C@H](COP(=O)([O-])OP(=O)([O-])OP(=O)([O-])[O-])[C@@H](O)[C@H]2O)C(=O)N1
- amikacin (MNXM94423; chebi:84739), C22H47N5O13, charge 4, SMILES [NH3+]CC[C@H](O)C(=O)N[C@@H]1C[C@H]([NH3+])[C@@H](O[C@H]2O[C@H](C[NH3+])[C@@H](O)[C@H](O)[C@H]2O)[C@H](O)[C@H]1O[C@H]1O[C@H](CO)[C@@H](O)[C@H]([NH3+])[C@H]1O

The same reaction in each source database:
- MetaCyc: GTP + amikacin => amikacin 2''-phosphate + GDP + H+
- ModelSEED: GTP + Amikacin = GDP + H+ + amikacin 2''-phosphate

Names: aminoglycoside 2''-phosphotransferase
EC numbers: 2.7.1.190 (aminoglycoside 2''-phosphotransferase)
Source identifiers: MetaCyc RXN-16735, ModelSEED rxn47245
MetaNetX MNXR120337
